Relations of Homo sapiens ERBB2 in PhosphoSitePlus, through Pathway Commons

ERBB2 changes the state of PLXNB1 [PMID 15210733, 18025083, 19805522].
ERBB2 controls phosphorylation of BBC3 [PMID 24236056]; CDK1 [PMID 1532335, 1850698, 7743995, 7841526, 8428596, 8441405 and 267 more]; CTNNB1 [PMID 12740122, 14517306, 16952352, 17087658, 17318191, 19104148 and 13 more]; DOCK7 [PMID 18426980, 27018747, 35915159]; LDHA [PMID 16493040, 18180459, 19605366, 19690332, 20068231, 20090780 and 24 more]; PLXNB1 [PMID 19805522].
ERBB2 has its phosphorylation controlled by FYN [PMID 15695410, 16785428, 17016520, 17030621, 17237269, 18180459 and 24 more]; MAPK1 [PMID 21983960, 23186163, 24719451, 25814448, 25850435, 27251275 and 5 more]; MAPK3 [PMID 21983960, 23186163, 24719451, 25814448, 25850435, 27251275 and 5 more]; PFKFB3 [PMID 18669648, 19276368, 21983960, 23882028, 24275569, 27251275 and 2 more]; PRKAA1 [PMID 26143491]; PRKACA [PMID 8702975, 9855018, 18799465, 24719451, 26676300]; PRKCA [PMID 8702975, 9855018, 18799465, 24719451, 26676300]; PRKG2 [PMID 8702975, 9855018, 18799465, 24719451, 26676300]; SRC [PMID 1706616, 9637788, 11157014, 11238891, 11940572, 12049736 and 73 more]; YES1 [PMID 15695410, 16785428, 17016520, 17030621, 17237269, 18180459 and 24 more].